MNXR180870: phospholipase A2 (18:0/18:1(9Z))

Reaction: (9Z)-octadecenoate + L-2-Lysophosphatidylethanolamine = Phosphatidylethanolamine (18:0/18:1(9Z)) + H2O
Not balanced or not checked.

The same reaction in each source database:
- ModelSEED rxn35183 (phospholipase A2 (18:0/18:1(9Z)); R_PLPSA21801819Z): H2O + phosphatidylethanolamine (18:0/18:1(9Z)) = H+ + L-2-Lysophosphatidylethanolamine + octadecenoate (18:1(9Z))
